FadJ component of anaerobic fatty acid oxidation complex (Fatty acid oxidation complex subunit alpha_, fadJ, UniProt P77399)

Organism: Escherichia coli K-12
EC: 4.2.1.17; 5.1.2.3; 1.1.1.35
Copies in the complex: 2

Reactions catalysed:
a cis-3-enoyl-CoA  => a trans-2-enoyl-CoA 
3-Hydroxybutyryl-CoA => Crotonoyl-CoA
3-Hydroxydecanoyl-CoA => (2E)-Decenoyl-CoA
(2E)-Hexenoyl-CoA <= 3-Hydroxyhexanoyl-CoA
Lauroyl-CoA => (2E)-Dodecenoyl-CoA
3-Hydroxytetradecanoyl-CoA => (2E)-Tetradecenoyl-CoA
3-Hydroxyoctanoyl-CoA => (2E)-Octenoyl-CoA
3-Hydroxyhexadecanoyl-CoA => (2E)-Hexadecenoyl-CoA
3-Hydroxyoctadecanoyl-CoA => (2E)-Octadecenoyl-CoA
3-Hydroxydodecanoyl-CoA => (2E)-Dodecenoyl-CoA
(3S)-3-hydroxyacyl-CoA  => a trans-2-enoyl-CoA 
3-Hydroxyhexanoyl-CoA => (2E)-Hexenoyl-CoA
3-hydroxyoctadecanoyl-CoA => (2E)-Octadecenoyl-CoA

Function:
Involved in 3-hydroxyacyl-CoA dehydrogenase activity. Catalyzes the formation of an hydroxyacyl-CoA by addition of water on enoyl-CoA. Also exhibits 3-hydroxyacyl-CoA epimerase and 3-hydroxyacyl-CoA dehydrogenase activities. Strongly involved in the anaerobic degradation of long and medium-chain fatty acids in the presence of nitrate and weakly involved in the aerobic degradation of long-chain fatty acids.